RHEA:73939: desmethyl-dehydrogriseofulvin + S-adenosyl-L-methionine = dehydrogriseofulvin + S-adenosyl-L-homocysteine + H(+)

Left side:
- desmethyl-dehydrogriseofulvin: CHEBI:193067; formula C16H13ClO6, charge 0; SMILES COC1=CC(=O)C=C(C)[C@]12Oc1c(Cl)c(OC)cc(O)c1C2=O
- S-adenosyl-L-methionine [S-adenosyl-L-methionine zwitterion]: CHEBI:59789; formula C15H23N6O5S, charge 1; SMILES C[S+](CC[C@H]([NH3+])C(=O)[O-])C[C@H]1O[C@@H](n2cnc3c(N)ncnc32)[C@H](O)[C@@H]1O
Right side:
- dehydrogriseofulvin: CHEBI:81999; formula C17H15ClO6, charge 0; SMILES COC1=CC(=O)C=C(C)[C@]12Oc1c(Cl)c(OC)cc(OC)c1C2=O
- S-adenosyl-L-homocysteine [S-adenosyl-L-homocysteine zwitterion]: CHEBI:57856; formula C14H20N6O5S, charge 0; SMILES Nc1ncnc2c1ncn2[C@@H]1O[C@H](CSCC[C@H]([NH3+])C(=O)[O-])[C@@H](O)[C@H]1O
- H(+) [hydron]: CHEBI:15378; formula H, charge 1; SMILES [H+]
Reaction SMILES (left to right): COC1=CC(=O)C=C(C)[C@]12OC1=C(Cl)/C(OC)=C/C(O)=C\1C2=O.C[S+](CC[C@H]([NH3+])C(=O)[O-])C[C@H]1O[C@@H](N2C=NC3=C2N=CN=C3N)[C@H](O)[C@@H]1O>>COC1=CC(OC)=C2C(=O)[C@]3(OC2=C1Cl)C(C)=CC(=O)C=C3OC.NC1=NC=NC2=C1N=CN2[C@@H]1O[C@H](CSCC[C@H]([NH3+])C(=O)[O-])[C@@H](O)[C@H]1O.[H+]
Status: approved, chemically balanced.
Cross-references: MetaCyc RXN-16538

Enzymes curated in Swiss-Prot (1 proteins, 1 organisms):
- Penicillium aethiopicum: gsfD, O-methyltransferase gsfD (D7PI18; physiological direction left-to-right; experimental; PMID:23978092)

Literature: PMID:23978092
